Organism: Saccharopolyspora erythraea (strain ATCC 11635 / DSM 40517 / JCM 4748 / NBRC 13426 / NCIMB 8594 / NRRL 2338)

Sub-pathway: L-arginine from L-ornithine and carbamoyl phosphate
Step 2 of 3: Argininosuccinate synthase, gene argG (SACE_2917), UniProt A4FDS0, EC 6.3.4.5
  L-citrulline + L-aspartate + ATP = 2-(N(omega)-L-arginino)succinate + AMP + diphosphate + H(+) [RHEA:10932]
  Location: Cytoplasm
  Evidence for the pathway: by sequence model
Step 3 of 3: Argininosuccinate lyase, gene argH (SACE_5256), UniProt A4FKC1, EC 4.3.2.1
  2-(N(omega)-L-arginino)succinate = fumarate + L-arginine [RHEA:24020]
  Location: Cytoplasm
  Evidence for the pathway: by sequence model

Sub-pathway: N(2)-acetyl-L-ornithine from L-glutamate
Step 2 of 4: Acetylglutamate kinase, gene argB (SACE_5260), UniProt A4FKC5, EC 2.7.2.8
  N-acetyl-L-glutamate + ATP = N-acetyl-L-glutamyl 5-phosphate + ADP [RHEA:14629]
  Location: Cytoplasm
  Evidence for the pathway: by sequence model
Step 3 of 4: N-acetyl-gamma-glutamyl-phosphate reductase, gene argC (SACE_5263), UniProt A4FKC8, EC 1.2.1.38
  N-acetyl-L-glutamate 5-semialdehyde + phosphate + NADP(+) = N-acetyl-L-glutamyl 5-phosphate + NADPH + H(+) [RHEA:21588]
  Location: Cytoplasm
  Function: Catalyzes the NADPH-dependent reduction of N-acetyl-5-glutamyl phosphate to yield N-acetyl-L-glutamate 5-semialdehyde.
  Evidence for the pathway: by sequence model

Pathway: L-arginine biosynthesis (amino-acid biosynthesis) in Saccharopolyspora erythraea (strain ATCC 11635 / DSM 40517 / JCM 4748 / NBRC 13426 / NCIMB 8594 / NRRL 2338).
